SBML model, repository sybila/biodivine-boolean-models: IL-1 Signaling (part 3 of 4)

Publication: PMID 21968890

The pro-inflammatory cytokines interleukin 1 (IL-1) and 6 (IL-6) are crucially involved in the regulation of a multitude of physiological processes, in particular coordinating the immune response upon bacterial infection and tissue injury. Both interleukins induce complex signalling cascades and trigger the production of mitogenic, pro-proliferative, anti-apoptotic, chemotactic, and pro-angiogenic factors thereby affecting the delicate balance between regenerationvs. invasive growth, tumourigenesis and metastasis. Moreover, several links to insulin resistance have been found within their associated signalling networks. Focusing on this from a systems biology perspective, we introduce comprehensive large-scale network models of IL-1 and IL-6 signalling which are based on a logical modelling approach and reflect the current biological knowledge. Theoretical network analysis enabled us to uncover general topological features and to make testable predictions on the stimulus-response behaviour of the networks. In this context, non-intuitive network-wide species dependencies as well as structures of regulatory feedback and feed-forward mechanisms could be characterised. By integrating high-throughput phosphoproteomic data from primary human hepatocytes we optimised the model structures to obtain models with high prediction accuracy for hepatocytes. Our model-based data analysis, for instance, suggested model modifications regarding (i) Akt contribution to IL-1-stimulated p38 MAPK activation and (ii) insignificant p38 MAPK activation in response to IL-6. In light of the presented results and in conjunction with the detailed model documentations, both models hold great potential for theoretical studies and practical applications.

- pi3k: symbol S_79; in cytosol; initial 0; levels 0-1. Phosphatidylinositol-4,5-bisphosphate 3-kinase, catalytic subunit alpha [Homo sapiens(human)]
- dum_cebp_cox2: symbol S_81; in cytosol; initial 0; levels 0-1. Dummy Species [1].
- pellino: symbol S_83; in cytosol; initial 0; levels 0-1. 3 established mammalian homologues [1]. Pellino E3 ubiquitin protein ligase 1 [Homo sapiens (human)]
- upa: symbol S_85; in cytosol; initial 0; levels 0-1. Plasminogen activator, urokinase receptor [Homo sapiens (human)]
- gsk3: symbol S_86; in cytosol; initial 0; levels 0-1. Glycogen synthase kinase 3 [Homo sapiens(human)] ?/? (species refers to both currently known isoforms)
- il1ra: symbol S_87; in cytosol; initial 0; levels 0-1. Interleukin 1 receptor antagonist [
- tdum_cyt_p38_tak1_tab: symbol S_88; in cytosol; initial 0; levels 0-1. Timescale dummy species [1].
- tdum_mkp1_p38_jnk_erk12: symbol S_89; in cytosol; initial 0; levels 0-1. Dummy Species [1].
- ikkab_nemo: symbol S_90; in cytosol; initial 0; levels 0-1. Canonical heterotrimeric NEMO-containing IKKB kinase (IKK) complexes [1].
- il1b_new: symbol S_92; in cytosol; initial 0; levels 0-1. Newly synthesised IL-1b [1]. Interleukin 1, beta [Homo sapiens (human)]
- nfkb: symbol S_93; in cytosol; initial 0; levels 0-1. Referring to p65(RelA):p50 heterodimers in this context [1]. Nuclear factor
- irak1_ub: symbol S_94; in cytosol; initial 0; levels 0-1. Ubiquitinated IRAK1 [1]. Interleukin-1 receptor-
- mk2: symbol S_95; in cytosol; initial 0; levels 0-1. Mitogen-activated protein kinase-activated protein kinase 2 [Homo sapiens (human)]
- cjun: symbol S_96; in cytosol; initial 0; levels 0-1. Sub unit of homo- or heterodimer protein: Ap1 UniProt ID: P05412 Recommended name: Transcription factor AP-1
- il1r2: symbol S_97; in cytosol; initial 0; levels 0-1. Interleukin 1 receptor, type II [Homo sapiens (human)]
- il1r1: symbol S_100; in cytosol; initial 0; levels 0-1. Interleukin 1 receptor, type I [Homo sapiens
- il1a: symbol S_101; in cytosol; initial 0; levels 0-1. Interleukin 1, alpha [Homo sapiens (human)]
- dum_ikkab_nemo_akt_or_ck2_p65: symbol S_102; in cytosol; initial 0; levels 0-1. Dummy Species [1].
- ap1: symbol S_103; in cytosol; initial 0; levels 0-1. UniProt ID: P05412
- hgf: symbol S_104; in cytosol; initial 0; levels 0-1. Hepatocyte growth factor (hepapoietin A; scatter factor) [Homo sapiens (human)]
- ikba: symbol S_105; in cytosol; initial 0; levels 0-1. Nuclear factor of kappa light polypeptide gene enhancer in B-cells inhibitor, alpha [Homo sapiens (human)]
- ikba_degr: symbol S_106; in cytosol; initial 0; levels 0-1. Represents proteasomal IKBa degradation [1].
- mek7: symbol S_107; in cytosol; initial 0; levels 0-1. Mitogen-activated protein kinase kinase 7 [Homo sapiens (human)]
- elk1: symbol S_109; in cytosol; initial 0; levels 0-1. ELK1, member of ETS oncogene family [Homo sapiens (human)]
- nuc_p38: symbol S_111; in cytosol; initial 0; levels 0-1. Mitogen-activated protein kinase 11 [Homo sapiens(human)]
- jnk: symbol S_112; in cytosol; initial 0; levels 0-1. Mitogen-activated protein kinase 8 [Homo sapiens (human)]
- ikkaa_nemo: symbol S_113; in cytosol; initial 0; levels 0-1. Canonical heterotrimeric NEMO-containing IKB kinase (IKK) complexes [1].
- akt: symbol S_114; in cytosol; initial 0; levels 0-1.
- ikkb_a: symbol S_115; in cytosol; initial 0; levels 0-1. Activated (canonical) IKK complex; primarily attributable to catalytic IKKb activity [1].
- mek3: symbol S_116; in cytosol; initial 0; levels 0-1. Mitogen-activated protein kinase kinase 3 [Homo sapiens (human)]
- mkp1: symbol S_117; in cytosol; initial 0; levels 0-1. Dual specificity phosphatase 1 [Homo sapiens (human)]
- dum_il1_r1: symbol S_118; in cytosol; initial 0; levels 0-1. Dummy Species [1].

Logical rules
- irak1: level 1 if S_49 = 1 and S_74 = 1 and S_51 = 1 and not (S_60 = 1 or S_82 = 1); otherwise 0
   inputs: irak1c (inhibits), irak4 (activates), myd88 (activates), tollip (activates), irakm (inhibits)
   Irak4, myd88, and tollip are all required for the activation of irak1. Irak-m and irak-c are both inhibitors of irak1 and are both dominant over the activators [1].
- dum_cebp_saa: level 1 if S_11 = 1 or S_55 = 1; otherwise 0
   inputs: cebpd (activates), cebpb (activates)
   Cebpb and Cepbd can each activate dum_cebp_saa [1].
- dum_il1_r2: level 1 if S_7 = 1 or S_101 = 1; otherwise 0
   inputs: il1b (activates), il1a (activates)
   Il1a and Il1b can each activate dum_il1_r2 [1].
- inos: level 1 if S_39 = 1 or S_93 = 1; otherwise 0
   inputs: hnf4a (activates), nfkb (activates)
   HNF4a or NFKB can each independently activate iNOS [1].
- tdum_tpl2_degr_tp2: level 1 if S_75 = 1; otherwise 0
   inputs: tpl2_degr (activates)
   Tpl2_degr activates tdum_tpl2_degr_tp2 [1].
- il8: level 1 if S_103 = 1 and S_22 = 1 and S_93 = 1 and not (S_12 = 1 or S_71 = 1); otherwise 0
   inputs: ksrp (inhibits), ttp (inhibits), ap1 (activates), cfos (activates), nfkb (activates)
   IL8 is activated by the presence AP1, cFOS and NFKB. KSRP and TTP are both inhibitors of IL8 and both are dominant over all activators [1].
- il1b: level 1 if S_108 = 1; otherwise 0
   inputs: sil1r12 (activates)
   Soluble IL-1RII activates  IL-1b [1].
- ros: level 1 if not (S_93 = 1 or S_4 = 1); otherwise 0
   inputs: nfkb (inhibits), inos (inhibits)
   iNOS and NFKB each deactivate ROS [1].
- sap1: level 1 if S_111 = 1 or S_59 = 1 or S_112 = 1; otherwise 0
   inputs: jnk (activates), erk12 (activates), nuc_p38 (activates)
   SAP1 can be activated by erk12, jnk or nuc_p38 [1].
- irak2: level 1 if S_49 = 1 and S_74 = 1 and S_51 = 1 and not (S_60 = 1); otherwise 0
   inputs: irak1c (inhibits), irak4 (activates), myd88 (activates), tollip (activates)
   Irak4, myd88, and tollip are all required for activation of irak2. Irak1c inhibits irak2 and is dominant over all activators [1].
- cebpb: level 1 if S_59 = 1 or S_111 = 1; otherwise 0
   inputs: erk12 (activates), nuc_p38 (activates)
   Erk12 or nuc_p38 can each independently activate cebpb [1].
- ttp: level 1 if not (S_95 = 1); otherwise 0
   inputs: mk2 (inhibits)
   MK2 is a negative regulator of TTP [1].
- p105_degr: level 1 if S_115 = 1; otherwise 0
   inputs: ikkb_a (activates)
   Ikkb_a activate p105_degr [1].
- atf2: level 1 if S_112 = 1 or S_59 = 1 or S_111 = 1; otherwise 0
   inputs: jnk (activates), erk12 (activates), nuc_p38 (activates)
   Erk12, jnk or nuc_p38 can activate ATF2 [1].
- ikkbb_nemo: level 1 if S_99 = 1 and S_19 = 1; otherwise 0
   inputs: ikkb (activates), nemo (activates)
   Ikkab_nemo is activated by the presence of ikkb and nemo [1].
- lbp: level 1 if S_11 = 1 and S_103 = 1; otherwise 0
   inputs: ap1 (activates), cebpb (activates)
   AP1 and CEBPB are both required to activate lbp [1].
- sil1r_ap: level 1 if S_108 = 1; otherwise 0
   inputs: sil1r12 (activates)
   sil1r12 activates sil1r_ap.
- nemo: level 1 if not (S_65 = 1); otherwise 0
   inputs: a20 (inhibits)
   a20 inactivates NEMO [1].
- cyt_p38: level 1 if S_95 = 1 and S_111 = 1; otherwise 0
   inputs: mk2 (activates), nuc_p38 (activates)
   MK2 and Nuc_p38 are both required for activation of cyt_p38 [1].
- cfos: level 1 if S_52 = 1 and S_37 = 1; otherwise 0
   inputs: dum_sap1_or_elk_cfos (activates), msk1 (activates)
   MSK1 and dum_sap1_or_elk_cfos are both required for activation of cFOS [1].
- il1rc: level 1 if S_100 = 1 and not (S_108 = 1 or S_97 = 1); otherwise 0
   inputs: il1r1 (activates), il1r2 (inhibits), sil1r12 (inhibits)
   IL1r1 is an activator of il1rc, while il1r2 and sil1r12 are both inhibitors of il1rc. Both inhibitors are dominant over il1r1 [1].
- dum_mek4_or_7_jnk: level 1 if S_107 = 1 or S_53 = 1; otherwise 0
   inputs: mek4 (activates), mek7 (activates)
   Mek4 and mek7 can each activate dum_mek4_or_7_jnk [1].